Organism: Homo sapiens
Source: CORUM
Cell line: HeLa-S3 cells, HEK293T cells
Purification: coimmunoprecipitation; western blot
Reference: PMID 23897811

Subunits (2):
- MMP9 (matrix metallopeptidase 9): Matrix metalloproteinase-9
- HDAC10 (histone deacetylase 10): Polyamine deacetylase HDAC10

Complex: HDAC10-MMP9 complex
HDAC10 suppresses cervical cancer metastasis through inhibition of matrix metalloproteinase (MMP) 2 and 9 expression. HDAC10 binds to MMP2 and -9 promoter regions, reduces the histone acetylation level, and inhibits the binding of RNA polymerase II to these regions.(PMID: 23897811).
Functions: negative regulation of transcription by RNA polymerase II; histone deacetylase activity; regulation of gene expression; histone deacetylase binding
Disease: The expression level of HDAC10 was significantly lower in patients exhibiting lymph node metastasis compared with that in patients lacking lymph node metastasis in human cervical squamous cell carcinoma (PMID: 23897811).
